Increase, DNA strand breaks leads to Increase, Abnormal Neural Remodeling
Key event relationship 2841, AOP-Wiki
Upstream event: Increase, DNA strand breaks
Downstream event: Increase, Abnormal Neural Remodeling

Taxa (evidence): human (low), mouse (moderate), rat (low)
Life stages: Juvenile (low), Adult (moderate)
Sex: Male (moderate), Female (low)

Part of:
- Deposition of Energy Leading to Learning and Memory Impairment (AOP 483)

Description:
DNA single strand breaks (SSBs) and double strand breaks (DSBs) can lead to cell cycle arrest and apoptosis (Madabhushi, Pan and Tsai, 2014; Michaelidesova et al., 2019). In proliferative cells like neural stem/progenitor cells this will reduce neurogenesis within the brain (Alt and Schwer, 2018; Lee and McKinnon, 2007; Michaelidesova et al., 2019). Although the role of DSBs is less well-characterized in mature neurons (Lee and McKinnon, 2007; Thadathil fsylet al., 2019), some evidence suggests that unrepaired DNA strand breaks could also have deleterious effects in these neurons (Wang et al., 2017). Furthermore, there is evidence that DNA strand breaks can induce changes to neural plasticity and synaptic activity through changes in gene expression (Konopka and Atkin, 2022; Thadathil et al., 2019). This can occur via changes in N-methyl-D-aspartate (NMDA) and α-amino-3-hydroxy-5-methyl-isoxazole-4-propionate (AMPA) receptor activity or changes in the expression of early response genes (ERGs) that encode transcription factors controlling processes like neurite outgrowth, synapse development and maturation and the balance between excitatory and inhibitory synapses (Konopka and Atkin, 2022).

Evidence collection:
The strategy for collating the evidence to support the relationship is described in Kozbenko et al 2022. Briefly, a scoping review methodology was used to prioritize studies based on a population, exposure, outcome, endpoint statement.

Weight of evidence:
Overall Weight of Evidence: Moderate

Biological plausibility:
The biological plausibility between DNA strand breaks leading to abnormal neural remodeling is supported by literature.
Abnormal neural remodeling due to DNA strand breaks can occur through apoptosis (Abner and McKinnon, 2004; Desai et al., 2022; Madabhushi, Pan and Tsai, 2014; Michaelidesova et al., 2019; Wang et al., 2017; Zhu et al., 2019). Newly post-mitotic neurons with DSBs may undergo checkpoint mediated apoptosis as a mechanism to prevent their incorporation into the nervous system as mature neurons (Alt and Schwer, 2018; Lee and McKinnon, 2007). In response to DSBs, developing neural progenitor cells and a trace number of neural stem cells will undergo cell cycle arrest at critical stages. In the mammalian genome, DNA strand breaks can regulate checkpoint activation through the activation of phosphoinositide 3-kinase (PI3K)-related family of serine/threonine kinases (PIKK), ataxia telangiectasia mutated (ATM) and ATM/RAD3-related (ATR), that can phosphorylate many downstream proteins (Wang et al., 2017). Specifically, DSBs can activate ATM which phosphorylates p53, which can then act on apoptosis factors, p53-upregulated modulator of apoptosis (PUMA), CD95 (Fas/APO1) and apoptotic peptidase activating factor 1 (Apaf1) (Zhu et al., 2019). Activation of this pathway in proliferating cells like neuronal precursors can reduce neurogenesis (Wang et al., 2017; Michaelidesova et al., 2019).
DNA strand breaks can also lead to changes in synaptic activity, neural plasticity, proliferation, and differentiation. Neurons communicate electrically and chemically through synaptic contacts. Neural plasticity refers to the ability of the nervous system to modify its structure, function or connections in response to stimuli. DNA damage can modulate the activity and expression of glutamate receptors, including NMDA/AMPA, which are involved in synaptic activity, plasticity and neuronal activation in the central nervous system. The changes in receptor activity and expression modulate neural gene expression and lead to changes in plasticity (Konopka and Atkin, 2022). Additionally, changes in ERG expression following DNA damage can lead to certain abnormal neural remodeling changes, such as neurite outgrowth, synapse development and maturation (Konopka and Atkin, 2022). As well, inhibition of the cell cycle by DNA strand breaks can impair neurogenesis through decreased differentiation and proliferation of neural stem cells (NSCs) (Michaelidesova et al., 2019).

Empirical evidence:
The empirical evidence for this KER comes from in vivo mouse models as well as in vitro mouse- and human-derived cell models. Stressors used included X-ray radiation (Barazzuol, Ju and Jeggo, 2017; Barazzuol et al., 2015; Huang et al., 2021; Zhang et al., 2017), 60Co gamma ray radiation (Zanni et al., 2015), 137Cs gamma rays (Acharya et al., 2010), and 6 MV photon radiation (Schmal et al., 2019). Abnormal neural remodeling can be determined through various endpoints, including neuronal apoptosis, morphology, proliferation, differentiation and altered synaptic activity. Markers of DNA strand breaks in this KER include p53 binding protein 1 (53BP1), phosphorylation of H2AX (γ-H2AX), and phosphorylation of ATM (p-ATM).
Dose Concordance
Several studies demonstrate dose concordance for the relationship between DNA strand breaks leading to abnormal neural remodeling. Adult mice irradiated with X-rays showed increased 53BP1 foci in the lateral ventricle at doses as low as 0.1 Gy, while neuronal apoptosis and impaired neurogenesis were observed as low as 1 Gy (Barazzuol, Ju and Jeggo, 2017). Juvenile and adult male mice irradiated with 0.5 to 2 Gy of 6 MV photons showed increased DSBs in neurons at the same doses as impaired neurogenesis (Schmal et al., 2019). X-ray irradiation of mice aged 2 to 4 months with 50 mGy, 100 mGy and 200 mGy showed increased DSBs in the cerebellum, as well as apoptosis in the subventricular zone (SVZ) (Barazzuol et al., 2015).
Time Concordance
Many studies demonstrate that DNA strand breaks occur prior to abnormal neural remodeling. Studies frequently measure increased DNA DSBs through γ-H2AX foci or 53BP1 foci within 1 h post-irradiation and increased neuronal apoptosis 4 to 6 h post-irradiation (Acharya et al., 2010; Barazzuol, Ju and Jeggo, 2017; Barazzuol et al., 2015; Zhang et al., 2017). Studies have also measured abnormal neural remodeling at later timepoints than this. For example, Zhang et al. (2017) showed increased apoptosis at 2 days after 12 Gy of X-ray irradiation in HT22 hippocampal neurons, and Acharya et al. (2010) demonstrated decreased human NSC (hNSC) differentiation at 2 days and decreased cell numbers at 3 days following 5 Gy of 137Cs gamma rays.
Incidence Concordance
Few studies show greater levels of DNA strand breaks than abnormal neural remodeling. In hNSCs irradiated with 5 Gy of 137Cs gamma rays, γ-H2AX foci increased 30-fold, while apoptosis increased 2- to 3-fold and hNSC differentiation decreased 0.5-fold (Acharya et al., 2010). A study using multiple doses of X-rays (50, 100 and 200 mGy) demonstrated greater increases to DNA strand breaks than to apoptosis. At 200 mGy, 53BP1 foci increased 30-fold and terminal deoxynucleotidyl transferase dUTP nick end labeling (TUNEL)+ cells increased 10-fold (Barazzuol et al., 2015).
Essentiality
Multiple studies show that inhibition of DNA strand breaks can reduce abnormal neural remodeling. Treatment of HT22 hippocampal neuronal cells with minocycline inhibited the expression of γ-H2AX and the p-ATM/ATM ratio as well as reduced apoptosis following X-ray exposure (Zhang et al., 2017). Similarly, mesenchymal stem cell conditioned media (MSC-CM) reduced the expression of γ-H2AX and reduced apoptosis, reversing the changes induced by X-ray radiation (Huang et al., 2021). Lithium chloride was also shown to reduce γ-H2AX levels and increase proliferation in neural stem cells irradiated with 60Co gamma rays (Zanni et al., 2015).

Uncertainties and inconsistencies:
None identified.

Known modulating factors:
Modulating factor | Details | Effects on the KER | References
Drug | MSC-CM | Treatment reduced the expression of γ-H2AX and reduced apoptosis | Huang et al., 2021
Lithium chloride | Reduced the level of γ-H2AX and increased proliferation of neural stem cells. | Zanni et al., 2015
Minocycline (an antibiotic shown to reduce radiation-induced memory loss) | Treatment inhibited the increase in γ-H2AX and p-ATM and reduced apoptosis. | Zhang et al., 2017
Genetics | DNA ligase IV-null mutation | Mice with this mutation show greatly increased levels of apoptosis compared to wild-type mice due to reduced DNA repair following irradiation. | Barazzuol et al., 2015
Age | Hippocampal neurogenesis is more pronounced in younger mice. | Proliferative potential of neuronal precursors in the hippocampus, determined by Ki-67 immunostaining, was significantly reduced in juvenile mice but not significantly affected in adult mice after irradiation. | Schmal et al., 2019

Quantitative understanding:
The table below provides some representative examples of quantitative linkages between the two key events. All data is statistically significant unless otherwise stated.
Dose Concordance
Reference | Experiment Description | Result
Schmal et al., 2019 | In vivo. Juvenile and adult male mice were whole-body irradiated with various doses (5, 10, 15 or 20 fractions of 0.1 Gy) of 6 MV photons. DNA DSBs were determined by 53BP1 immunofluorescence in mature neurons. Abnormal neural remodeling was assessed by the level of DCX+ neuroprogenitor cells and transcription factor SRY (sex-determining-region-Y) box 2 (SOX2)+ stem/progenitor cells in the subgranular zone (SGZ) of the hippocampal dentate gyrus. | At 72h post-irradiation of juvenile mice, 53BP1 foci increased 1.5-fold at 0.5 Gy and 2.7-fold at 2 Gy, while DCX+ cells decreased 0.9-fold at 0.5 Gy and 0.7-fold at 2 Gy. At 72h post-irradiation of adult mice, 53BP1 foci increased 1.2-fold (non-significant) at 0.5 Gy and 2-fold at 2 Gy, while DCX+ cells decreased 0.9-fold at 0.5 Gy and 0.8-fold at 2 Gy. SOX2+ cells did not change at 72 h post-irradiation, but decreased 0.6-fold in juvenile mice and 0.8-fold in adult mice at 2 Gy after 1 month.
Barazzuol et al., 2015 | In vivo. C57BL/6 mice aged 2-4 months were irradiated with 50 mGy, 100 mGy and 200 mGy of X-rays. Apoptosis in the SVZ was determined with a TUNEL assay. DSBs in the cerebellum were quantified with 53BP1 immunofluorescence. | 53BP1 foci increased linearly from 0.05 foci/cell at 0 Gy to 1.3 foci per cell at 200 mGy. The number of TUNEL+ cells increased linearly from 5 cells/section at 0 Gy to about 50 cells/section at 200 mGy.
Barazzuol, Ju and Jeggo, 2017 | In vivo. C57BL/6 mice were irradiated with various doses of X-rays (0.5 Gy/min). Immunofluorescence was used to detect TUNEL+ cells (apoptotic), Ki67+ cells (proliferating) and DCX+ cells (neuron progenitors). 53BP1 was also detected by immunofluorescence. | 53BP1 foci increased over 10-fold at 0.1 Gy and about 80-fold at 2 Gy in the lateral ventricle. At 1, 2, and 3 Gy, Ki67+ cells in the lateral ventricle decreased 0.2-fold, and TUNEL+ cells were increased in the lateral ventricle. At 2 Gy, DCX+ cells decreased to less than 0.1-fold.
Time Concordance
Reference | Experiment Description | Result
Acharya et al., 2010 | In vitro. hNSCs were irradiated with 5 Gy of 137Cs gamma rays (2.2 Gy/min. γ-H2AX foci for DSBs were quantified with immunofluorescence. Apoptosis of hNSCs was measured using fluorescence-activated cell sorting (FACS) for poly (ADP-ribose) polymerase (PARP) cleavage (early marker) and annexin V binding (late marker). Differentiation of hNSCs was measured by β-III-Tubulin staining and cell numbers were measured by SYBR green fluorescence. | γ-H2AX foci were increased from 5% to 95% as early as 0.3 h post-irradiation. PARP+ cells were increased 3-fold at 6 h post-irradiation, while annexin V+ cells were increased 2-fold 48 h post-irradiation. hNSC differentiation was decreased 0.5-fold 2 days post-irradiation. hNSC cell numbers were decreased 0.3-fold 3 days post-irradiation.
Barazzuol et al., 2015 | In vivo. C57BL/6 mice aged 2-4 months were irradiated with 50 mGy, 100 mGy and 200 mGy of X-rays. Apoptosis in the SVZ was determined with a TUNEL assay. DSBs in the cerebellum were quantified with 53BP1 immunofluorescence. | The earliest increase in 53BP1 foci was observed at 0.25 h post-irradiation. The earliest increase in TUNEL+ cells was observed at 6 h post-irradiation.
Zhang et al., 2017 | In vitro. Cells from the HT22 mouse hippocampal neuronal cell line were irradiated with 12 Gy of X-rays (4 Gy/min). γ-H2AX and p-ATM protein expression was determined with western blot. Apoptosis was determined with flow cytometry using annexin V and propidium iodide staining. | At 30 min post-irradiation, γ-H2AX increased 3.2-fold and the ratio of p-ATM/ATM increased 4.4-fold. Apoptosis increased over 10-fold at 48 h post-irradiation.
Barazzuol, Ju and Jeggo, 2017 | In vivo. C57BL/6 mice were irradiated with various doses of X-rays (0.5 Gy/min). Immunofluorescence was used to detect TUNEL+ cells (apoptotic), Ki67+ cells (proliferating) and DCX+ cells (neuron progenitors). 53BP1 was also detected by immunofluorescence. | A peak in 53BP1 foci occurred at 0.5 h post-irradiation. Changes to TUNEL+ cells, Ki67+ cells and DCX+ cells were observed at 6 h post-irradiation.
Incidence Concordance
Reference | Experimental Description | Results
Acharya et al., 2010 | In vitro. hNSCs were irradiated with 5 Gy of 137Cs gamma rays (2.2 Gy/min. γ-H2AX foci for DSBs were quantified with immunofluorescence. Apoptosis of hNSCs was measured using FACS for PARP cleavage (early marker) and annexin V binding (late marker). Differentiation of hNSCs was measured by β-III-Tubulin staining and cell numbers were measured by SYBR green fluorescence. | γ-H2AX foci were increased about 20-fold. PARP+ cells were increased 3-fold and annexin V+ cells were increased 2-fold. hNSC differentiation was decreased by 0.5-fold. hNSC cell numbers were decreased 0.3-fold.
Barazzuol et al., 2015 | In vivo. C57BL/6 mice aged 2-4 months were irradiated with 50 mGy, 100 mGy and 200 mGy of X-rays. Apoptosis in the SVZ was determined with a TUNEL assay. DSBs in the cerebellum were quantified with 53BP1 immunofluorescence. | 53BP1 foci increased almost 30-fold between 0 Gy and 200 mGy. The number of TUNEL+ cells increased about 10-fold between 0 Gy and 200 mGy.

Feedback loops:
Some studies suggest that neuron activity can generate DNA DSBs. Specifically, it has been shown that γ-H2AX foci can be formed by the activation of NMDA a https://www.canada.ca/en/public-health/services/laboratory-biosafety-biosecurity/pathogen-safety-data-sheets-risk-assessment/epstein-barr-virus.html nd AMPA glutamate receptors (reviewed by Konopka and Atkin, 2022). Activity induced DSBs in mature neurons subsequently influence gene expression and neuronal activity (Alt and Schwer, 2018).

Taxonomic applicability:
Evidence for this relationship is derived from studies that use human-derived cells and mouse models, with most of the evidence in mice. There is in vivo evidence in male animals. Most evidence is from adult models.

References:
Abner, C. W. and P. J. McKinnon. (2004), "The DNA double-strand break response in the nervous system", DNA Repair, Vol. 3/8–9, Elsevier, Amsterdam, https://doi.org/10.1016/j.dnarep.2004.03.009.
Acharya, M. M. et al. (2010), "Consequences of ionizing radiation-induced damage in human neural stem cells", Free Radical Biology and Medicine, Vol. 49/12, Elsevier, Amsterdam, https://doi.org/10.1016/j.freeradbiomed.2010.08.021.
Alt, F. W. and B. Schwer. (2018), "DNA double-strand breaks as drivers of neural genomic change, function, and disease", DNA Repair, Vol. 71, Elsevier, Amsterdam, https://doi.org/10.1016/j.dnarep.2018.08.019.
Barazzuol, L., L. Ju, and P. A. Jeggo. (2017), “A coordinated DNA damage response promotes adult quiescent neural stem cell activation”, PLoS biology, 15(5), PLOS, San Francisco, https://doi.org/10.1371/journal.pbio.2001264
Barazzuol, L. et al. (2015), "Endogenous and X-ray-induced DNA double strand breaks sensitively activate apoptosis in adult neural stem cells", Journal of Cell Science, Vol. 128/19, The Company of Biologists, Cambridge, https://doi.org/10.1242/jcs.171223.
Desai, R. I. et al. (2022), "Impact of spaceflight stressors on behavior and cognition: A molecular, neurochemical, and neurobiological perspective", Neuroscience & Biobehavioral Reviews, Vol. 138, Elsevier, Amsterdam, https://doi.org/10.1016/j.neubiorev.2022.104676.
Huang, Y. et al. (2021), "Mesenchymal Stem Cell-Conditioned Medium Protects Hippocampal Neurons From Radiation Damage by Suppressing Oxidative Stress and Apoptosis", Dose-Response, Vol. 19/1, SAGE Publications https://doi.org/10.1177/1559325820984944.
Konopka, A. and J. D. Atkin. (2022), "The Role of DNA Damage in Neural Plasticity in Physiology and Neurodegeneration", Frontiers in Cellular Neuroscience, Vol. 16, Frontiers, https://doi.org/10.3389/fncel.2022.836885.
Lee, Y. and P. J. McKinnon. (2007), "Responding to DNA double strand breaks in the nervous system", Neuroscience, Vol. 145/4, Elsevier, Amsterdam, https://doi.org/10.1016/j.neuroscience.2006.07.026.
Madabhushi, R., L. Pan and L.-H. Tsai. (2014), "DNA Damage and Its Links to Neurodegeneration", Neuron, Vol. 83/2, Elsevier, Amsterdam, https://doi.org/10.1016/j.neuron.2014.06.034.
Michaelidesova, A. et al. (2019), "Effects of Radiation Therapy on Neural Stem Cells", Genes, Vol. 10/9, MDPI, Basel, https://doi.org/10.3390/genes10090640.
Schmal, Z. et al. (2019), "DNA damage accumulation during fractionated low-dose radiation compromises hippocampal neurogenesis", Radiotherapy and Oncology, Vol. 137, Elsevier, Amsterdam, https://doi.org/10.1016/j.radonc.2019.04.021.
Thadathil, N. et al. (2019), "DNA double-strand breaks: a potential therapeutic target for neurodegenerative diseases", Chromosome Research, Vol. 27/4, Springer Nature, https://doi.org/10.1007/s10577-019-09617-x.
Wang, H. et al. (2017), "Chronic oxidative damage together with genome repair deficiency in the neurons is a double whammy for neurodegeneration: Is damage response signaling a potential therapeutic target?", Mechanisms of Ageing and Development, Vol. 161, Elsevier, Amsterdam, https://doi.org/10.1016/j.mad.2016.09.005.
Zanni, G. et al. (2015), "Lithium increases proliferation of hippocampal neural stem/progenitor cells and rescues irradiation-induced cell cycle arrest in vitro", Oncotarget, Vol. 6/35, https://doi.org/10.18632/oncotarget.5191.
Zhang, L. et al. (2017), "The inhibitory effect of minocycline on radiation-induced neuronal apoptosis via AMPKα1 signaling-mediated autophagy", Scientific Reports, Vol. 7/1, Springer Nature, https://doi.org/10.1038/s41598-017-16693-8.
Zhu, L.-S. et al. (2019), "Emerging Perspectives on DNA Double-strand Breaks in Neurodegenerative Diseases", Current Neuropharmacology, Vol. 17/12, Bentham Science Publishers, https://doi.org/10.2174/1570159X17666190726115623.